Pathway figure: Possible purine catabolic pathway
Paper: Molecular Analysis of an Extrachromosomal Element Containing the C2 Toxin Gene Discovered in Clostridium botulinum Type C   . Yoshihiko Sakaguchi, et al. J Bacteriol. 2009 May;191(10):3282-3291. PMC2687166, F6

Caption: Possible purine catabolic pathway. This metabolic pathway is based on the B. subtilis motif (). The genes of (C)-203U28 that appeared to participate in this pathway are indicated by their c2p numbers. The gene-enzyme relationships of the purine degradation pathway are shown in Fig. .
